CEX1 has a role in Golgi-to-ER transport
Organism: Saccharomyces cerevisiae S288C
Type: Gene Ontology causal activity model

Activities:
1. activity of CEX1 [mutant phenotype: PMID 33753324]
   is causally upstream of or within retrograde vesicle-mediated transport, Golgi to endoplasmic reticulum [mutant phenotype: PMID 33753324]

Gene products: CEX1